RHEA:18649: gluconate/galactonate dehydratase

Enzyme classification: EC 4.2.1.140, gluconate/galactonate dehydratase; EC 4.2.1.6, galactonate dehydratase
Equation: D-galactonate = 2-dehydro-3-deoxy-D-galactonate + H2O
Left side:
- D-galactonate: CHEBI:12931; formula C6H11O7, charge -1; SMILES O=C([O-])[C@H](O)[C@@H](O)[C@@H](O)[C@H](O)CO
Right side:
- 2-dehydro-3-deoxy-D-galactonate: CHEBI:57989; formula C6H9O6, charge -1; SMILES O=C([O-])C(=O)C[C@@H](O)[C@H](O)CO
- H2O [water]: CHEBI:15377; formula H2O, charge 0; SMILES O
Reaction SMILES (left to right): O=C([O-])[C@H](O)[C@@H](O)[C@@H](O)[C@H](O)CO>>O=C([O-])C(=O)C[C@@H](O)[C@H](O)CO.[H]O[H]
Status: approved, chemically balanced.
Gene Ontology function: GO:0008869 galactonate dehydratase activity
Cross-references: EcoCyc GALACTONDEHYDRAT-RXN; MetaCyc GALACTONDEHYDRAT-RXN; KEGG R03033

Enzymes curated in Swiss-Prot (48 proteins, 47 organisms):
- Escherichia coli (strain K12): dgoD, D-galactonate dehydratase (Q6BF17; experimental)
- Picrophilus torridus (strain ATCC 700027 / DSM 9790 / JCM 10055 / NBRC 100828 / KAW 2/3): gad, D-gluconate/D-galactonate dehydratase (Q6L1T2; experimental; PMID:20023024)
- Rhizobium leguminosarum bv. trifolii (strain WSM2304): araD, L-arabinonate dehydratase (B5ZZ34; experimental; PMID:27102126)
- Saccharolobus solfataricus (strain ATCC 35092 / DSM 1617 / JCM 11322 / P2) (Sulfolobus solfataricus): gad, D-gluconate/D-galactonate dehydratase (Q97U27; experimental; PMID:15474024, PMID:15509194)
- Cronobacter sakazakii (strain ATCC BAA-894) (Enterobacter sakazakii): dgoD, D-galactonate dehydratase (A7MN07; by sequence model)
- Enterobacter sp. (strain 638): dgoD, D-galactonate dehydratase (A4W4R9; by sequence model)
- Escherichia coli (strain 55989 / EAEC): dgoD, D-galactonate dehydratase (B7L836; by sequence model)
- Escherichia coli (strain ATCC 8739 / DSM 1576 / NBRC 3972 / NCIMB 8545 / WDCM 00012 / Crooks): dgoD, D-galactonate dehydratase (B1IYQ2; by sequence model)
- Escherichia coli (strain K12 / DH10B): dgoD, D-galactonate dehydratase (B1X9C1; by sequence model)
- Escherichia coli (strain K12 / MC4100 / BW2952): dgoD, D-galactonate dehydratase (C4ZYW9; by sequence model)
- Escherichia coli (strain SE11): dgoD, D-galactonate dehydratase (B6I3S5; by sequence model)
- Escherichia coli (strain SMS-3-5 / SECEC): dgoD2, D-galactonate dehydratase 2 (B1LL17; by sequence model); dgoD1, D-galactonate dehydratase 1 (B1LPS5; by sequence model)
- Escherichia coli (strain UTI89 / UPEC): dgoD, D-galactonate dehydratase (Q1R4P4; by sequence model)
- Escherichia coli O139:H28 (strain E24377A / ETEC): dgoD, D-galactonate dehydratase (A7ZTP7; by sequence model)
- Escherichia coli O17:K52:H18 (strain UMN026 / ExPEC): dgoD, D-galactonate dehydratase (B7NF09; by sequence model)
- Escherichia coli O1:K1 / APEC: dgoD, D-galactonate dehydratase (A1AHM7; by sequence model)
- Escherichia coli O45:K1 (strain S88 / ExPEC): dgoD, D-galactonate dehydratase (B7MGB3; by sequence model)
- Escherichia coli O6:K15:H31 (strain 536 / UPEC): dgoD, D-galactonate dehydratase (Q0TB15; by sequence model)
- Escherichia coli O7:K1 (strain IAI39 / ExPEC): dgoD, D-galactonate dehydratase (B7NQZ2; by sequence model)
- Escherichia coli O8 (strain IAI1): dgoD, D-galactonate dehydratase (B7M4I1; by sequence model)
- Escherichia coli O81 (strain ED1a): dgoD, D-galactonate dehydratase (B7N1Z6; by sequence model)
- Escherichia coli O9:H4 (strain HS): dgoD, D-galactonate dehydratase (A8A6F2; by sequence model)
- Escherichia fergusonii (strain ATCC 35469 / DSM 13698 / CCUG 18766 / IAM 14443 / JCM 21226 / LMG 7866 / NBRC 102419 / NCTC 12128 / CDC 0568-73): dgoD, D-galactonate dehydratase (B7LK34; by sequence model)
- Klebsiella pneumoniae subsp. pneumoniae (strain ATCC 700721 / MGH 78578): dgoD, D-galactonate dehydratase (A6TFZ4; by sequence model)
- Klebsiella variicola (strain 342) (Klebsiella pneumoniae): dgoD, D-galactonate dehydratase (B5XW18; by sequence model)
- Pectobacterium atrosepticum (strain SCRI 1043 / ATCC BAA-672) (Erwinia carotovora subsp. atroseptica): dgoD, D-galactonate dehydratase (Q6CYT9; by sequence model)
- Ralstonia nicotianae (strain ATCC BAA-1114 / GMI1000) (Ralstonia solanacearum): dgoD, D-galactonate dehydratase (Q8XVS8; by sequence model)
- Ralstonia pickettii (strain 12J): dgoD, D-galactonate dehydratase (B2UCA8; by sequence model)
- Salmonella choleraesuis (strain SC-B67): dgoD, D-galactonate dehydratase (Q57I11; by sequence model)
- Salmonella dublin (strain CT_02021853): dgoD, D-galactonate dehydratase (B5FN00; by sequence model)
- Salmonella enteritidis PT4 (strain P125109): dgoD, D-galactonate dehydratase (B5QUN9; by sequence model)
- Salmonella gallinarum (strain 287/91 / NCTC 13346): dgoD, D-galactonate dehydratase (B5RFZ8; by sequence model)
- Salmonella heidelberg (strain SL476): dgoD, D-galactonate dehydratase (B4TA81; by sequence model)
- Salmonella newport (strain SL254): dgoD, D-galactonate dehydratase (B4SY97; by sequence model)
- Salmonella paratyphi A (strain AKU_12601): dgoD, D-galactonate dehydratase (B5BIK9; by sequence model)
- Salmonella paratyphi B (strain ATCC BAA-1250 / SPB7): dgoD, D-galactonate dehydratase (A9MWL9; by sequence model)
- Salmonella typhimurium (strain LT2 / SGSC1412 / ATCC 700720): dgoD, D-galactonate dehydratase (Q8ZKZ1; by sequence model)
- Serratia proteamaculans (strain 568): dgoD, D-galactonate dehydratase (A8G7R4; by sequence model)
- Variovorax paradoxus (strain S110): dgoD, D-galactonate dehydratase (C5CZC3; by sequence model)
- Verminephrobacter eiseniae (strain EF01-2): dgoD, D-galactonate dehydratase (A1WPC7; by sequence model)
- Xanthomonas campestris pv. campestris (strain 8004): dgoD, D-galactonate dehydratase (Q4UTT5; by sequence model)
- Xanthomonas campestris pv. campestris (strain ATCC 33913 / DSM 3586 / NCPPB 528 / LMG 568 / P 25): dgoD, D-galactonate dehydratase (Q8P9V1; by sequence model)
- Xanthomonas campestris pv. campestris (strain B100): dgoD, D-galactonate dehydratase (B0RTW1; by sequence model)
- Xanthomonas citri pv. citri (strain 306): dgoD, D-galactonate dehydratase (Q8PLN0; by sequence model)
- Xanthomonas euvesicatoria pv. vesicatoria (strain 85-10) (Xanthomonas campestris pv. vesicatoria): dgoD, D-galactonate dehydratase (Q3BUN6; by sequence model)
- Xanthomonas oryzae pv. oryzae (strain MAFF 311018): dgoD, D-galactonate dehydratase (Q2P1Q3; by sequence model)
- Xanthomonas oryzae pv. oryzae (strain PXO99A): dgoD, D-galactonate dehydratase (B2SV55; by sequence model)

Literature: PMID:20023024, PMID:15474024, PMID:15869466
